Organism: Streptococcus pyogenes serotype M1

Member: Hyaluronan synthase, gene hasA (SPy_2200), UniProt P0C0H1, EC 2.4.1.212
  [hyaluronan](n) + UDP-N-acetyl-alpha-D-glucosamine = N-acetyl-beta-D-glucosaminyl-(1->4)-[hyaluronan](n) + UDP + H(+) [RHEA:20465]
  N-acetyl-beta-D-glucosaminyl-(1->4)-[hyaluronan](n) + UDP-alpha-D-glucuronate = [hyaluronan](n+1) + UDP + H(+) [RHEA:12528]
  Cofactors: Mg(2+)
  Location: Cell membrane; Multi-pass membrane protein
  Function: Glycosaminoglycan synthesis. The hyaluronic acid capsule is involved in the pathogenicity of group A Streptococci; it may be the major virulence determinant (By similarity).

Pathway: hyaluronan biosynthesis (glycan biosynthesis) in Streptococcus pyogenes serotype M1.
